Pathway figure: Narrative review for the Hippo-YAP pathway in cancer survival and immunity: the Yin-Yang dynamics
Paper: A narrative review for the Hippo-YAP pathway in cancer survival and immunity: the Yin-Yang dynamics. Ruochong Wang, et al. Transl Cancer Res. 2022 Jan;11(1):262-275. PMC8841479, F1
Candidate Homo sapiens genes, from OCR of the figure and alias matching: NF2, MST1, SAV1, LATS1, AREG, ITGAV

Caption: The Hippo-YAP pathway in mammals. Various extracellular signals regulate YAP/TAZ phosphorylation and nuclear localization via the recruitment of MST1/2 (large tumor suppressor 1/2)-LATS1/2 (mammalian STE20-like protein kinase 1/2) kinase cascade by KIBRA and neurofibromatosis type 2 (NF2). Other proteins, such as the adaptor proteins Salvador homologue 1 (SAV1), MOB kinase activator 1 (MOB1), the mitogen-activated protein kinase kinase kinase kinase (MAP4K) and TAO kinases (TAOK) take parts in the cascade. If signals activate the core of the Hippo pathway, it brings about the cytoplasmic retention and proteasomal degradation of YAP/TAZ, but if they inhibit the core, YAP/TAZ enter the nucleus, bind to the corresponding DNA-binding protein, which is most likely TEA domain (TEAD) proteins, and promote the target gene transcription, including connective tissue growth factor (CTGF), integrin-αV (ITGAV), amphiregulin (AREG).
